# (R)-2-hydroxyglutarate---pyruvate transhydrogenase
EC 1.1.99.40
Class: Oxidoreductases > Acting on the CH-OH group of donors > With unknown physiological acceptors
Systematic name: (R)-2-hydroxyglutarate:pyruvate oxidoreductase [(R)-lactate-forming]
Also called: DLD3 (gene name)

[Reaction]
(R)-2-hydroxyglutarate + pyruvate = 2-oxoglutarate + (R)-lactate

[Reactions in KEGG]
Pyruvate + (R)-2-Hydroxyglutarate <=> (R)-Lactate + 2-Oxoglutarate (R11593)

[Substrates]
(R)-2-hydroxyglutarate; pyruvate

[Products]
2-oxoglutarate; (R)-lactate

[Pathways]
Pyruvate metabolism (map00620)
Metabolic pathways (map01100)

[Comment]
The enzyme, characterized in the yeast Saccharomyces cerevisiae, also functions as EC 1.1.2.4, D-lactate dehydrogenase (cytochrome), and is active with oxaloacetate as electron acceptor forming (R)-malate.

[Orthologs]
(R)-2-hydroxyglutarate---pyruvate transhydrogenase (DLD3, K21618): budding yeast DLD2, DLD3

[History]
EC 1.1.99.40 created 2017

[References]
Becker-Kettern J et al. Saccharomyces cerevisiae Forms D-2-Hydroxyglutarate and Couples Its Degradation to D-Lactate Formation via a Cytosolic Transhydrogenase. J Biol Chem 291:6036-58 (2016) PMID:26774271
